2,2'-methylenebis(ethyl-6-tert-butylphenol)
organism not stated, Comparative Toxicogenomics Database, MeSH C030577

2,2'-methylenebis(ethyl-6-tert-butylphenol) results in decreased expression of mRNA:
- NR3C1 (PMID 24518828)
